A compound

## Properties
  Formula: C29H44O3
  Exact mass: 440.3290
  Mol weight: 440.66

## Classification
  Lipids > PR  Prenol lipids > PR01 Isoprenoids > PR0106 C30 isoprenoids (triterpenes) > PR010625 Other triterpenoids
  Phytochemical compounds > Terpenoids > Triterpenoids (C30) > Others

Name of this compound: Pfaffic acid
KEGG compound C08965

## Cross-references
  CAS: 86432-14-6
  PubChem: 11157
  LIPIDMAPS: LMPR0106250001
  KNApSAcK: C00003539
  NIKKAJI: J1.910.600D
